Data on one enzyme class from the literature (BRENDA)
Reaction: GDP-alpha-D-mannose + alpha-L-Rha-(1->3)-alpha-D-Gal-PP-Und = GDP + alpha-D-Man-(1->4)-alpha-L-Rha-(1->3)-alpha-D-Gal-PP-Und

Liu, D.; Haase, A.; Lindqvist, L.; Lindberg, A.; Reeves, P. Glycosyl transferases of O-antigen biosynthesis in Salmonella enterica Identification and characterization of transferase genes of groups B, C2, and E1 (1993), J. Bacteriol., 175, 3408-3413 .
Organisms: Salmonella enterica subsp. enterica serovar Typhimurium, Salmonella enterica subsp. enterica serovar Typhimurium ATCC 700720
Function: physiological function (in Salmonella enterica, the O antigens differ in their sugar composition and glycosidic linkages. The genetic determinants of the 0 antigen are located in an Rjb gene cluster, RfbU encodes the mannosyltransferase) [Salmonella enterica subsp. enterica serovar Typhimurium]
Localisation: membrane [Salmonella enterica subsp. enterica serovar Typhimurium]

Xiang, S.; Hobbs, M.; Reeves, P. Molecular analysis of the rfb gene cluster of a group D2 Salmonella enterica strain Evidence for its origin from an insertion sequence-mediated recombination event between group E and D1 strains (1994), J. Bacteriol., 176, 4357-4365 .
Organisms: Salmonella enterica
Function: physiological function (the organization of the Salmonella group D2 rjb genes is similar to that of group Dl, with the alpha-mannosyl transferase gene rJbU replaced by ribO, the El-specific 1-mannosyl transferase gene)

Enzyme: EC 2.4.1.378: GDP-mannose:alpha-L-Rha-(1->3)-alpha-D-Gal-PP-Und alpha-1,4-mannosyltransferase.
Class: Transferases > Glycosyltransferases > Hexosyltransferases
Synonyms: rfbU, wbaU
MetaCyc pathways: Salmonella enterica serotype O:2 O antigen biosynthesis; Salmonella enterica serotype O:4 O antigen biosynthesis (group B1); Salmonella enterica serotype O:9 O antigen biosynthesis; Salmonella enterica serotype O:9,46,27 O antigen biosynthesis
Liu 1993, Protein: rfbU (P26402) [Salmonella enterica subsp. enterica serovar Typhimurium, Salmonella enterica subsp. enterica serovar Typhimurium ATCC 700720]
Liu 1993, Names used: rfbU [Salmonella enterica subsp. enterica serovar Typhimurium]
Xiang 1994, Protein: serovar Strasbourg
Xiang 1994, Names used: rfbU